Ligand: GNAI3
Organism: Homo sapiens
Protein name: Guanine nucleotide-binding protein G(i) subunit alpha-3

Receptors in cell-cell communication lists:
AGTR2 (Type-2 angiotensin II receptor): listed by Cellinker (via LIANA)
HTR1A (5-hydroxytryptamine receptor 1A): listed by Cellinker (via LIANA)